Organism: Prochlorococcus marinus (strain NATL2A)

Member: Anhydro-N-acetylmuramic acid kinase, gene anmK (PMN2A_1450), UniProt Q46HU0, EC 2.7.1.170
  1,6-anhydro-N-acetyl-beta-muramate + ATP + H2O = N-acetyl-D-muramate 6-phosphate + ADP + H(+) [RHEA:24952]
  Evidence for the pathway: by sequence model

Pathway: 1,6-anhydro-N-acetylmuramate degradation (amino-sugar metabolism) in Prochlorococcus marinus (strain NATL2A).
